Pathway figure: Summary diagram illustrating PD-L1-related immune sensitivity and resistance mechanisms in GC
Paper: Predictive biomarkers in the era of immunotherapy for gastric cancer: current achievements and future perspectives. Fujing Sun, et al. Front Immunol. 2025;16(NA). PMC12116377, F2
Automatic matches of the figure's words to Homo sapiens gene names (unchecked): GC, CD44, FOXP3, HPD, CD4

Caption: A summary diagram illustrating PD-L1-related immune sensitivity and resistance mechanisms in GC. (A) The mechanisms of sensitivity to immunotherapy. A favorable response to neoadjuvant PD-1 inhibitor combined with chemotherapy is associated with increased infiltration of CD8+ T cells and CD8+ CD44+ CD62L- effector T cells, as well as an elevated M1/M2 macrophage ratio. Autophagy regulates PD-L1 expression in cancer cells. Autophagy inhibition leads to upregulation of p62/SQSTM1, which translocates into the nucleus and then activates NF-κB signaling pathway, ultimately upregulating PD-L1 expression. Autophagy activation attenuates PD-L1 expression via histone deacetylase (HDAC) downregulation, with subsequent complex mechanism such as epigenetic remodeling. (B) The mechanisms of resistance to immunotherapy. Low pre-treatment levels of CD8+ PD-1+ T-cell infiltration and high levels of Treg cell infiltration may contribute to immunotherapy failure. Patients exhibiting hyper-progressive disease (HPD) following immunotherapy demonstrate increased Treg cell infiltration and expansion of immunosuppressive CD4+ T-cell subsets within tumor tissues
